Aqp3 (MGI:MGI:1333777)
Organism: Mus musculus
Type: Gene Ontology causal activity model

Annotated activities:
- Aqp3 acts causally upstream of or within water transport (occurs in epithelial cell; occurs in nasopharynx epithelium) [PMID 11382807]
- Aqp3 acts causally upstream of or within cellular response to hypoxia [PMID 24462679]
- Aqp3 acts causally upstream of or within response to ischemia [PMID 24462679]
- Aqp3 acts causally upstream of or within water transport (occurs in conjunctival sac) [PMID 15557451]
- Aqp3 acts causally upstream of or within urea transport (occurs in metanephros) [PMID 16525162]
- Aqp3 acts causally upstream of or within water transport [PMID 11066060]
- Aqp3 acts causally upstream of or within water transport (occurs in metanephros) [PMID 16525162]
- Aqp3 acts causally upstream of or within renal water absorption [PMID 10795927]
- Aqp3 has water channel activity [PMID 11066060]
Other statements:
- Aqp3 (located in basolateral plasma membrane (part of collecting duct)) [PMID 10322639]
- Aqp3 (located in basolateral plasma membrane (part of renal tubule epithelium; part of epithelial cell)) [PMID 15550389]
- Aqp3 (located in basolateral plasma membrane) [PMID 21178974]
- Aqp3 (located in cell-cell junction (part of epithelial cell)) [PMID 12042359]
- Aqp3 (located in plasma membrane (part of epithelial cell)) [PMID 12042359]
- Aqp3 (located in plasma membrane) [PMID 11066060]